MNXR191587: reaction in the MetaNetX namespace

Reaction: 2-oxo-2'-deoxyadenosine (MNXM1100477) + H2O (WATER) = 2 hydroxyl (MNXM1108315) + 2'-deoxyadenosine (MNXM625)
Mass and charge balanced.

The same reaction in each source database:
- MetaCyc RXN-15140: 2'-deoxyadenosine + 2 hydroxyl radical => 2-oxo-2'-deoxyadenosine + H2O
